Possible Homo sapiens genes, matched automatically to the figure's text: STAG1, RAD21, SMAD2, SMAD3, SMAD4, MDM2, SKP2, CDC20, BUB3, BUB1, PCNA, CDK2, CDC45, CDH1, E2F1, DBF4, BAMBI, IFNG, CUL1, SKP1, THBS1, TGFBR1, DAXX, RHOA, FST, NODAL

Caption: Cell Cycle and TGF-beta-Signaling Pathway Regulated by the E2F Alteration in Breast CancerThe (A) cell cycle and (B) TGF-beta-signaling pathway regulated by the E2F alteration in breast cancer (cBioPortal) are shown.
Paper: Comprehensive Analysis of the Expression and Prognosis for E2Fs in Human Breast Cancer. Cheng-Cao Sun, et al. Mol Ther. 2019 Jun 5;27(6):1153-1165. PMC6554685, Figure 9
Pathway figure: Cell Cycle and TGF-beta-Signaling Pathway Regulated by the E2F Alteration in Breast CancerThe (A) cell cycle and (B) TGF-beta-signaling pathway regulated by the E2F alteration in breast cancer (cBioPortal) are shown
